Ubiquitin E3 ligase (BMI1, SPOP, CUL3)

Organism: Homo sapiens

Subunits
Polycomb complex protein BMI-1 (BMI1, UniProt P35226). Component of a Polycomb group (PcG) multiprotein PRC1-like complex, a complex class required to maintain the transcriptionally repressive state of many genes, including Hox genes, throughout development. PcG PRC1 complex acts via chromatin remodeling and modification of histones; it mediates monoubiquitination of histone H2A 'Lys-119', rendering chromatin heritably changed in its expressibility. In the PRC1 complex, it is required to stimulate the E3 ubiquitin-protein ligase activity of RNF2/RING2.
Cullin-3 (CUL3, UniProt Q13618). Core component of multiple cullin-RING-based BCR (BTB-CUL3-RBX1) E3 ubiquitin-protein ligase complexes which mediate the ubiquitination and subsequent proteasomal degradation of target proteins. As a scaffold protein may contribute to catalysis through positioning of the substrate and the ubiquitin-conjugating enzyme. The E3 ubiquitin-protein ligase activity of the complex is dependent on the neddylation of the cullin subunit and is inhibited by the association of the deneddylated cullin subunit with TIP120A/CAND1 (By similarity). The functional specificity of the BCR complex depends on the BTB domain-containing protein as the substrate recognition component. BCR(KLHL42) is involved in ubiquitination of KATNA1. BCR(SPOP) is involved in ubiquitination of BMI1/PCGF4, BRMS1, H2AFY and DAXX, GLI2 and GLI3. Can also form a cullin-RING-based BCR (BTB-CUL3-RBX1) E3 ubiquitin-protein ligase complex containing homodimeric SPOPL or the heterodimer formed by SPOP and SPOPL; these complexes have lower ubiquitin ligase activity. BCR(KLHL9-KLHL13) controls the dynamic behavior of AURKB on mitotic chromosomes and thereby coordinates faithful mitotic progression and completion of cytokinesis. BCR(KLHL12) is involved in ER-Golgi transport by regulating the size of COPII coats, thereby playing a key role in collagen export, which is required for embryonic stem (ES) cells division: BCR(KLHL12) acts by mediating monoubiquitination of SEC31 (SEC31A or SEC31B). BCR(KLHL3) acts as a regulator of ion transport in the distal nephron; by mediating ubiquitination of WNK4. The BCR(KLHL20) E3 ubiquitin ligase complex is involved in interferon response and anterograde Golgi to endosome transport: it mediates both ubiquitination leading to degradation and 'Lys-33'-linked ubiquitination (PubMed:20389280, PubMed:21840486, PubMed:21670212, PubMed:24768539). The BCR(KLHL21) E3 ubiquitin ligase complex regulates localization of the chromosomal passenger complex (CPC) from chromosomes to the spindle midzone in anaphase and mediates the ubiquitination of AURKB. The BCR(KLHL22) ubiquitin ligase complex mediates monoubiquitination of PLK1, leading to PLK1 dissociation from phosphoreceptor proteins and subsequent removal from kinetochores, allowing silencing of the spindle assembly checkpoint (SAC) and chromosome segregation. The BCR(KLHL25) ubiquitin ligase complex is involved in translational homeostasis by mediating ubiquitination and subsequent degradation of hypophosphorylated EIF4EBP1 (4E-BP1). Involved in ubiquitination of cyclin E and of cyclin D1 (in vitro) thus involved in regulation of G1/S transition. Involved in the ubiquitination of KEAP1, ENC1 and KLHL41. In concert with ATF2 and RBX1, promotes degradation of KAT5 thereby attenuating its ability to acetylate and activate ATM.
Speckle-type POZ protein (SPOP, UniProt O43791). Component of a cullin-RING-based BCR (BTB-CUL3-RBX1) E3 ubiquitin-protein ligase complex that mediates the ubiquitination of target proteins, leading most often to their proteasomal degradation. In complex with CUL3, involved in ubiquitination and proteasomal degradation of BRMS1, DAXX, PDX1/IPF1, GLI2 and GLI3. In complex with CUL3, involved in ubiquitination of H2AFY and BMI1; this does not lead to their proteasomal degradation. Inhibits transcriptional activation of PDX1/IPF1 targets, such as insulin, by promoting PDX1/IPF1 degradation. The cullin-RING-based BCR (BTB-CUL3-RBX1) E3 ubiquitin-protein ligase complex containing homodimeric SPOP has higher ubiquitin ligase activity than the complex that contains the heterodimer formed by SPOP and SPOPL.